# glmS regulon

Organism: Staphylococcus saprophyticus subsp. saprophyticus ATCC 15305
Source: RegPrecise 3
Regulator type: RNA regulatory element
Size: 1 genes in 1 operons
Method: comparative genomics reconstruction; positions are relative to the first gene's start codon

Regulated operons:
- glmS. Element: GTTCAATTAAAGCGC... at -391 (score 121.1). Genes: glmS (SSP0729): Glucosamine--fructose-6-phosphate aminotransferase [isomerizing] (EC 2.6.1.16).

Biological process: Amino sugar metabolism
Effector: Glucosamine-6-phosphate
Regulator family: RF00234
Regulog: glmS - Staphylococcaceae
